A human disease entry

[Genes]
  NR0B1 (nuclear receptor subfamily 0 group B member 1)

[Networks]
  CRH-ACTH-cortisol signaling (nt06310)

This disease is Adrenal hypoplasia, congenital.
KEGG disease H01772
Also called: X-linked addison disease
Category: Endocrine and metabolic disease

Adrenal hypoplasia congenital (AHC) is an inherited disorder of the adrenal cortex commonly manifested as an early onset adrenal insufficiency syndrome. AHC includes X-linked form, a rare autosomal recessive form, and IMAGE syndrome. If untreated, adrenal insufficiency is rapidly lethal as a result of hyperkalemia, acidosis, hypoglycemia, and shock. A constant feature of the X-linked AHC is the association with hypogonadotropic hypogonadism (HHG). Affected males typically have delayed puberty or arrested puberty caused by HHG. Mutations in the DAX-1 (NR0B1) gene are responsible for X-linked AHC.

[Classification]
  Human diseases in ICD-11 classification > 20 Developmental anomalies > Structural developmental anomalies primarily affecting one body system > Structural developmental anomalies of the adrenal glands > LC80  Congenital adrenal hypoplasia
  Pathway-based classification of diseases > Endocrine system > nt06310  CRH-ACTH-cortisol signaling

[Cross-references]
  ICD-11: LC80
  MeSH: D000075262
  OMIM: 300200

[References]
  Lehmann SG et al. X-linked adrenal hypoplasia congenita is caused by abnormal nuclear localization of the DAX-1 protein. Proc Natl Acad Sci U S A 99:8225-30 (2002) doi:10.1073/pnas.122044099
  Suntharalingham JP et al. DAX-1 (NR0B1) and steroidogenic factor-1 (SF-1, NR5A1) in human disease. Best Pract Res Clin Endocrinol Metab 29:607-19 (2015) doi:10.1016/j.beem.2015.07.004
  Achermann JC and Vilain EJ. X-Linked Adrenal Hypoplasia Congenita GeneReviews (1993) PMID:20301604 [drug]
